Integrin activation, signaling, and function
Integrins in Cancer Drug Resistance: Molecular Mechanisms and Clinical Implications. Yoshinobu Kariya, et al. Int J Mol Sci. 2025 Apr;26(7). PMC11989024, F1

Integrin activation, signaling, and function. Talin activation enables the specific binding of talin to the cytoplasmic tail of the β integrin subunit, which in turn separates the cytoplasmic tails of the αβ subunits, inducing a conformational change in the integrin from a bent conformation to a primed state. Kindlin also activates integrin by strengthening the association between talin and the β subunit tail. Subsequently, the integrin extends its conformation to become activated through binding to the extracellular matrix (ECM) and mechanical forces, thereby promoting integrin clustering and adhesion complex formation. The complex then upregulates various downstream signaling pathways, which ultimately lead to cellular functions

Text mining of the figure suggests these Homo sapiens genes: ACTA1, ACTA2, ACTB, ACTC1, ACTG1, ACTG2, AKT1, AKT2, AKT3, MTOR, PIK3CA, PIK3CB, PIK3CD, PIK3CG, PIK3R3, PIK3R4, PIK3R5, PIK3R6, PIK3R1, PIK3R2, KRAS, HRAS, NRAS, ZHX2, ARAF, BRAF, RAF1, EPHB2, MAPK1, MAPK3, MAPK11, MAPK12, MAPK13, MAPK14, MAPK8, MAPK9, MAPK10, JAK1, JAK2, JAK3, TYK2, SOAT1, STAT1, STAT2, STAT3, STAT4, STAT6, STAT5A, STAT5B, YAP1, WNT1, WNT2, WNT2B, WNT3, WNT3A, WNT4, WNT6, WNT7A, WNT7B, WNT8A, WNT8B, WNT9A, WNT9B, WNT10A, WNT10B, WNT11, WNT16, WNT5A, WNT5B
